bisphenol S
Bos taurus, Comparative Toxicogenomics Database, MeSH C543008

Bisphenol S results in increased expression of protein:
- CAT, SOD1, SOD2 (PMID 35065199)
- AMHR2 (PMID 34344364)
- GJA4 (PMID 33672423)

Bisphenol S results in increased expression of mRNA:
- AMHR2 (PMID 34344364)
- GJA4 (PMID 33672423)
- SOD1 (PMID 35052481)

Bisphenol S affects the localization of protein:
- GPX4 (PMID 35052481)

Bisphenol S results in decreased expression of mRNA:
- GPX4 (PMID 35052481)

Bisphenol S results in decreased expression of protein:
- GPX4 (PMID 35065199)

Effects on cell and tissue processes:
- [bisphenol S affects embryo development] which results in increased blastocyst development, in Embryo, Mammalian (PMID 33672423)
- bisphenol S results in decreased cellular metabolic process, in Granulosa Cells, Cells, Cultured (PMID 35065199)
- bisphenol S results in increased cellular response to DNA damage stimulus, in Embryo, Mammalian (PMID 34344364)
- bisphenol S results in increased detection of oxidative stress, in Granulosa Cells, Cells, Cultured, Intracellular Space (PMID 35065199)
- [bisphenol S results in increased detection of oxidative stress] which results in increased abundance of Reactive Oxygen Species, in Granulosa Cells, Cells, Cultured, Intracellular Space (PMID 35065199)
- bisphenol S affects embryo development, in Embryo, Mammalian (PMID 33672423)
- bisphenol S results in increased positive regulation of estrogen biosynthetic process, in Granulosa Cells (PMID 29330967)
- [bisphenol S results in increased positive regulation of estrogen biosynthetic process] which results in increased chemical synthesis of Estradiol, in Granulosa Cells (PMID 29330967)
- bisphenol S affects reactive oxygen species metabolic process, in Granulosa Cells, Cells, Cultured, Intracellular Space (PMID 35065199)
- bisphenol S affects reactive oxygen species metabolic process, in Spermatozoa (PMID 35052481)
- [bisphenol S affects reactive oxygen species metabolic process] which results in decreased abundance of Reactive Oxygen Species, in Spermatozoa (PMID 35052481)
- [bisphenol S affects reactive oxygen species metabolic process] which results in increased abundance of Reactive Oxygen Species, in Granulosa Cells, Cells, Cultured, Intracellular Space (PMID 35065199)
- bisphenol S results in decreased sperm motility, in Spermatozoa (PMID 35052481)
